Organism: Pneumocystis carinii

Sub-pathway: 2-amino-4-hydroxy-6-hydroxymethyl-7,8-dihydropteridine diphosphate from 7,8-dihydroneopterin triphosphate
Step 3 of 4: Folic acid synthesis protein fol1, gene fol1, UniProt P29251, EC 4.1.2.25, 2.7.6.3, 2.5.1.15
  7,8-dihydroneopterin = 6-hydroxymethyl-7,8-dihydropterin + glycolaldehyde [RHEA:10540] PMID:7543066, PMID:7950384, PMID:8397083
  6-hydroxymethyl-7,8-dihydropterin + ATP = (7,8-dihydropterin-6-yl)methyl diphosphate + AMP + H(+) [RHEA:11412] PMID:7543066, PMID:7950384, PMID:8397083
  (7,8-dihydropterin-6-yl)methyl diphosphate + 4-aminobenzoate = 7,8-dihydropteroate + diphosphate [RHEA:19949] PMID:7543066, PMID:7950384, PMID:8397083
  Cofactors: Mg(2+)
  Function: Catalyzes three sequential steps of tetrahydrofolate biosynthesis.
Step 4 of 4: Folic acid synthesis protein fol1, gene fol1, UniProt P29251, EC 4.1.2.25, 2.7.6.3, 2.5.1.15
  7,8-dihydroneopterin = 6-hydroxymethyl-7,8-dihydropterin + glycolaldehyde [RHEA:10540] PMID:7543066, PMID:7950384, PMID:8397083
  6-hydroxymethyl-7,8-dihydropterin + ATP = (7,8-dihydropterin-6-yl)methyl diphosphate + AMP + H(+) [RHEA:11412] PMID:7543066, PMID:7950384, PMID:8397083
  (7,8-dihydropterin-6-yl)methyl diphosphate + 4-aminobenzoate = 7,8-dihydropteroate + diphosphate [RHEA:19949] PMID:7543066, PMID:7950384, PMID:8397083
  Cofactors: Mg(2+)
  Function: Catalyzes three sequential steps of tetrahydrofolate biosynthesis.

Sub-pathway: 7,8-dihydrofolate from 2-amino-4-hydroxy-6-hydroxymethyl-7,8-dihydropteridine diphosphate and 4-aminobenzoate
Step 1 of 2: Folic acid synthesis protein fol1, gene fol1, UniProt P29251, EC 4.1.2.25, 2.7.6.3, 2.5.1.15
  7,8-dihydroneopterin = 6-hydroxymethyl-7,8-dihydropterin + glycolaldehyde [RHEA:10540] PMID:7543066, PMID:7950384, PMID:8397083
  6-hydroxymethyl-7,8-dihydropterin + ATP = (7,8-dihydropterin-6-yl)methyl diphosphate + AMP + H(+) [RHEA:11412] PMID:7543066, PMID:7950384, PMID:8397083
  (7,8-dihydropterin-6-yl)methyl diphosphate + 4-aminobenzoate = 7,8-dihydropteroate + diphosphate [RHEA:19949] PMID:7543066, PMID:7950384, PMID:8397083
  Cofactors: Mg(2+)
  Function: Catalyzes three sequential steps of tetrahydrofolate biosynthesis.

Sub-pathway: 5,6,7,8-tetrahydrofolate from 7,8-dihydrofolate
Step 1 of 1: Dihydrofolate reductase, UniProt P16184, EC 1.5.1.3
  (6S)-5,6,7,8-tetrahydrofolate + NADP(+) = 7,8-dihydrofolate + NADPH + H(+) [RHEA:15009]
  Function: Key enzyme in folate metabolism. Catalyzes an essential reaction for de novo glycine and purine synthesis, and for DNA precursor synthesis.

Pathway: tetrahydrofolate biosynthesis (cofactor biosynthesis) in Pneumocystis carinii.
